kaempferol-3-O-rhamnopyranoside (cpd26558) in ModelSEED biochemistry

formula C21H19O10, charge -1, mass 432.0; SMILES C[C@@H]1O[C@@H](Oc2c(-c3ccc(O)cc3)oc3cc([O-])cc(O)c3c2=O)[C@H](O)[C@H](O)[C@H]1O; InChIKey SOSLMHZOJATCCP-AEIZVZFYSA-M

Synonyms: kaempferol-3-O-alpha-L-rhamnopyranoside; kaempferol-3-rhamnoside

MetaCyc CPD1F-461

Formed in:
- dTDP-rhamnose + Kaempferol => H+ + dTDP + kaempferol-3-O-rhamnopyranoside (rxn26526, EC 2.4.1.-)
- UDP-L-rhamnose + Kaempferol => UDP + H+ + kaempferol-3-O-rhamnopyranoside (rxn31010)
Consumed in:
- kaempferol-3-O-rhamnopyranoside + UDP-GLUCOSE <=> UDP + kaempferol 3-O-rhamnoside-7-O-glucoside (rxn24731, EC 2.4.1.-)
- UDP-glucose + kaempferol-3-O-rhamnopyranoside <=> UDP + kaempferol 3-O-rhamnoside-7-O-glucoside (rxn24732, EC 2.4.1.-)
- dTDP-rhamnose + kaempferol-3-O-rhamnopyranoside <=> dTDP + kaempferol-3-O-rhamnopyranoside-7-O-rhamnopyranoside (rxn26527)
- UDP-L-rhamnose + kaempferol-3-O-rhamnopyranoside <=> UDP + kaempferol-3-O-rhamnopyranoside-7-O-rhamnopyranoside (rxn31011)